Relations of Homo sapiens NMUR2 in Comparative Toxicogenomics Database, through Pathway Commons
Gene-to-gene relations here were derived automatically, often by joining two papers through a shared chemical. They need not mean that one gene acts on the other.

NMUR2 has its expression controlled by PPARA [PMID 19710929].
NMUR2 has its state changed by CXCL8 [PMID 25435355, 28238931]; HSPA1A [PMID 25435355, 31730894].
NMUR2 is affected by 2-palmitoylglycerol [PMID 37199045]; CGP 52608 [PMID 28238834]; benzo[a]pyrene [PMID 25435355, 27901495]; pirinixic acid [PMID 19710929]; sodium arsenite [PMID 29301061]; synephrine [PMID 24598981].
NMUR2 is in a complex with RORA.